Pyridoxal 5'-phosphate salvage in Actinobacillus succinogenes (strain ATCC 55618 / DSM 22257 / CCUG 43843 / 130Z)

Class: Cofactor metabolism

Sub-pathway: pyridoxal 5'-phosphate from pyridoxal
Step 1 of 1: Pyridoxal kinase PdxY, gene pdxY (Asuc_1126), UniProt A6VNE5, EC 2.7.1.35
  pyridoxal + ATP = pyridoxal 5'-phosphate + ADP + H(+) [RHEA:10224]
  Cofactors: Mg(2+)
  Function: Pyridoxal kinase involved in the salvage pathway of pyridoxal 5'-phosphate (PLP). Catalyzes the phosphorylation of pyridoxal to PLP.
  Evidence for the pathway: by sequence model

Sub-pathway: pyridoxal 5'-phosphate from pyridoxamine 5'-phosphate
Step 1 of 1: Pyridoxine/pyridoxamine 5'-phosphate oxidase, gene pdxH (Asuc_0247), UniProt A6VKX9, EC 1.4.3.5
  pyridoxamine 5'-phosphate + O2 + H2O = pyridoxal 5'-phosphate + H2O2 + NH4(+) [RHEA:15817]
  pyridoxine 5'-phosphate + O2 = pyridoxal 5'-phosphate + H2O2 [RHEA:15149]
  Cofactors: FMN
  Function: Catalyzes the oxidation of either pyridoxine 5'-phosphate (PNP) or pyridoxamine 5'-phosphate (PMP) into pyridoxal 5'-phosphate (PLP).
  Evidence for the pathway: by sequence model

Sub-pathway: pyridoxal 5'-phosphate from pyridoxine 5'-phosphate
Step 1 of 1: Pyridoxine/pyridoxamine 5'-phosphate oxidase, gene pdxH (Asuc_0247), UniProt A6VKX9, EC 1.4.3.5
  pyridoxamine 5'-phosphate + O2 + H2O = pyridoxal 5'-phosphate + H2O2 + NH4(+) [RHEA:15817]
  pyridoxine 5'-phosphate + O2 = pyridoxal 5'-phosphate + H2O2 [RHEA:15149]
  Cofactors: FMN
  Evidence for the pathway: by sequence model
